taurine degradation IV

Source: MetaCyc pathway diagram

Identifier: PWY0-981

Processes:
1. taurine + O2 + 2-oxoglutarate => H+ + CO2 + sulfite + 2-aminoacetaldehyde + succinate
   catalysed by: TauD (needs or is activated by L-ascorbate, Fe2+) (inhibited by Co2+, Zn2+, N-oxalylglycine, Ni2+, EDTA, Cu2+)
